Relations of Homo sapiens SNED1 in Comparative Toxicogenomics Database, through Pathway Commons
Pathway Commons computed the links between genes from records about chemicals. Many just mean that two genes share a chemical or a treatment in the cited papers.

SNED1 is affected by CGP 52608 [PMID 28238834]; N(alpha)-methyl-L-tryptophan [PMID 31054353]; aflatoxin B1 [PMID 30157460]; benzo[a]pyrene [PMID 27901495, 30157460, 32234424]; bisphenol A [PMID 31601247]; doxorubicin [PMID 29803840]; isotretinoin [PMID 20436886]; nickel sulfate [PMID 16780908]; valproic acid [PMID 29154799].
SNED1 is in a complex with RORA.